Pathway figure: Molecular signal pathways related to H
Paper: The intersection of Helicobacter pylori and gastric cancer: signaling pathways and molecular mechanisms. Zekun He, et al. Front Cell Infect Microbiol. 2025;15(NA). PMC12245917, F1
Text mining of the figure suggests these Homo sapiens genes: LRP5, LRP6, TIFA, TRAF6, TRAF2, TAB2, TAB3, CDK1, APC, CTNNB1, RELB, RASAL2, CGAS, IRF3, CDX2, NANOG, MST1, SAV1, LATS1, PDK1, MMP1, MMP3, MMP10, MMP9

Caption: Molecular signal pathways related to H. pylori-induced gastric carcinogenesis. (A) NF-κB signaling pathway; (B) Wnt/β-Catenin signaling pathway; (C) cGAS-STING signaling pathway; (D) MAPK signaling pathway; (E) PI3K-AKT-mTOR signaling pathway. (F) Hippo-YAP signaling pathway
